Relations of Homo sapiens CCDC106 in PhosphoSitePlus, through Pathway Commons

CCDC106 has its phosphorylation controlled by CSNK2B [PMID 23186163, 24719451, 27184836, 27251275, 30885251].